# Galactoside O-acetyltransferase (lacA, b0342, UniProt P07464); also called GAT, Thiogalactoside acetyltransferase

Organism: Escherichia coli K-12 MG1655
EC: 2.3.1.18
Location: Cytoplasm
General function: Involved in transferase activity
Specific function: May assist cellular detoxification by acetylating non- metabolizable pyranosides, thereby preventing their reentry into the cell

## Reactions
Acetyl-CoA + beta-D-Galactoside <=> Coenzyme A + 6-Acetyl-beta-D-galactoside

## Metabolites
Acetyl-CoA

## Gene Ontology
Function: catalytic activity; transferase activity

## References
PMID 9278503, PMID 6444453, PMID 3922433, PMID 16738553, PMID 3901000, PMID 11937062